Pathway figure: Proposed model for the role of iPLA2B in mitochondrial function
Paper: Protection of Pancreatic β-Cells by Group VIA Phospholipase A2-Mediated Repair of Mitochondrial Membrane Peroxidation. Zhengshan Zhao, et al. Endocrinology. 2010 Jul;151(7):3038-3048. PMC2903934, Figure 7

Caption: Proposed model for the role of iPLA2β in mitochondrial function. () Cardiolipin remodeling. Nascent cardiolipin is remodeled to mature cardiolipin through a cycle of deacylation by iPLA2β and reacylation by monolysocardiolipin acyltransferase (MLCLAT). () Repair of cardiolipin oxidation. Under low oxidative stress, mitochondrial cardiolipin is oxidized, which may lower ROS levels, and is repaired promptly by iPLA2β and MLCLAT-mediated deacylation and reacylation. Under high oxidative stress, cardiolipin oxidation frees cytochrome c and initiates apoptosis. () Facilitation of apoptotic process. The permanent activation of iPLA2β by caspase-3 may facilitate clearance of apoptotic cells by releasing lysophosphatidylcholine (LPC). sFA, Saturated fatty acids; usFA, unsaturated fatty acids. Gray arrows, The biochemical reactions catalyzed by iPLA2β; black arrows, stimulatory pathway; dashed arrow, inhibitory pathway.
